Pathway figure: Endothelial-Mesenchymal Transition or Functional Tissue Regeneration – Two Outcomes of Heart Remodeling
Paper: Endothelial-Mesenchymal Transition or Functional Tissue Regeneration – Two Outcomes of Heart Remodeling. Barbara ŠALINGOVÁ, et al. Physiol Res. 2021 Nov;70(Suppl 1):S13-S20. PMC8884377, F1
Automatic matches of the figure's words to Homo sapiens gene names (unchecked): TGFBI, LAP, CDH5, VWF, CDH2, STAT3, ACE2, ACE

Caption: CM-EC crosstalk during heart remodeling. During heart remodeling complex Brb1/FoxM1 modifies the transcription of Ace and Ace2 in ECs, which prevents degradation of AngII. In result, AngII activates cardiomyocyte TLF4 receptor, which phosphorylates STAT3, which initiates transcription of multiple targets including IL-6. IL-6 is further secreted into extracellular space, binds to gp130 receptor and activates secondary STAT3 targets including TGF-β. TGF-β is again secreted to extracellular space and activates transcription of TGF-β targets trough Smad signaling pathway in cardiofibroblasts, CMs and ECs.
